Strigolactone ABC-rings
KEGG compound C18036

## Properties
- Formula: C14H18O3
- Exact mass: 234.1256
- Mol weight: 234.29

## Reactions
- beta-Carotene <=> Strigolactone ABC-rings (R08988)
- Strigolactone ABC-rings <=> 5-Deoxystrigol (R08989)

## Pathways
- Carotenoid biosynthesis (map00906)
- Biosynthesis of secondary metabolites (map01110)

## Cross-references
- PubChem: 96024256
- ChEBI: 81465
